# 7,8-dihydroxykynurenate:oxygen 8,8a-oxidoreductase (decyclizing)
KEGG reaction R03253

## Equation
7,8-Dihydroxykynurenate + Oxygen <=> 5-(3'-Carboxy-3'-oxopropenyl)-4,6-dihydroxypicolinate

## Compounds
- Oxygen (C00007, O2)
- 7,8-Dihydroxykynurenate (C01111, C10H7NO5)
- 5-(3'-Carboxy-3'-oxopropenyl)-4,6-dihydroxypicolinate (C05641, C10H7NO7)

## Substrate-product pairs
- 7,8-Dihydroxykynurenate / 5-(3'-Carboxy-3'-oxopropenyl)-4,6-dihydroxypicolinate (RC00892)

## Pathways
- Tryptophan metabolism (map00380)

## Enzymes
- 7,8-dihydroxykynurenate 8,8a-dioxygenase (EC 1.13.11.10)

## Cross-references
- RHEA: 23403
